MNXR200846: reaction in the MetaNetX namespace

Reaction: asnovolin H (MNXM1119500) = (3R)-[(10S)-11-epoxyfarnesyl]-2,3,5-trimethyl-6-oxido-4-oxocyclohexa-1,5-diene-1-carboxylate (MNXM1128833) + H(+) (MNXM1)
Mass and charge balanced.
Compounds:
- asnovolin H (MNXM1119500; chebi:156465), C25H35O5, charge -1, SMILES CC1=C2O[C@@]3(C[C@]2(C)C(C)=C(C(=O)[O-])C1=O)[C@@H](C)CC[C@H]1C(C)(C)[C@@H](O)CC[C@@]13C
- (3R)-[(10S)-11-epoxyfarnesyl]-2,3,5-trimethyl-6-oxido-4-oxocyclohexa-1,5-diene-1-carboxylate (MNXM1128833; chebi:167682), C25H34O5, charge -2, SMILES CC1=C([O-])C(C(=O)[O-])=C(C)[C@@](C)(C/C=C(\C)CC/C=C(\C)CC[C@@H]2OC2(C)C)C1=O
- H(+) (MNXM1; mnx:PROTON), H, charge 1, SMILES [H+]

The same reaction in each source database:
- Rhea 67040: (3R)-[(10S)-11-epoxyfarnesyl]-2,3,5-trimethyl-6-oxido-4-oxocyclohexa-1,5-diene-1-carboxylate + H(+) = asnovolin H
